Reaction: H2O + 2-Aminobenzoyl-KRRSSKQ-N-(2,4-dinitrophenyl)ethylenediamine <-> 2-Aminobenzoyl-KRR + SSKQ-N-(2,4-dinitrophenyl)ethylenediamine (SABIO-RK)

Homo sapiens: Serine endopeptidases (EC 3.4.21), KLK6 (Q92876). Source: Substrate specificity of human kallikrein 6: salt and glycosaminoglycan activation effects (PMID 16321973).
  - 2-Aminobenzoyl-KRRSSKQ-N-(2,4-dinitrophenyl)ethylenediamine + H2O => SSKQ-N-(2,4-dinitrophenyl)ethylenediamine + 2-Aminobenzoyl-KRR; recombinant; pH 7.5, 37 °C; concentration(unknown compound) 7.5e-09 to 1.5e-08 M, kcat/Km(2-Aminobenzoyl-KRRSSKQ-N-(2,4-dinitrophenyl)ethylenediamine) 7.9e+05 M^-1 s^-1, Km(2-Aminobenzoyl-KRRSSKQ-N-(2,4-dinitrophenyl)ethylenediamine) 5.7e-06 M, concentration(2-Aminobenzoyl-KRRSSKQ-N-(2,4-dinitrophenyl)ethylenediamine) 1e-07 to 1e-05 M, kcat 4.5 s^-1
  - H2O + 2-Aminobenzoyl-KRRSSKQ-N-(2,4-dinitrophenyl)ethylenediamine => 2-Aminobenzoyl-KRR + SSKQ-N-(2,4-dinitrophenyl)ethylenediamine; recombinant; pH 9, 37 °C; kcat 0.6 s^-1, kcat/Km(2-Aminobenzoyl-KRRSSKQ-N-(2,4-dinitrophenyl)ethylenediamine) 3.53e+05 M^-1 s^-1, Km(2-Aminobenzoyl-KRRSSKQ-N-(2,4-dinitrophenyl)ethylenediamine) 1.7e-06 M, concentration(unknown compound) 7.5e-09 to 1.5e-08 M, concentration(2-Aminobenzoyl-KRRSSKQ-N-(2,4-dinitrophenyl)ethylenediamine) 1e-07 to 1e-05 M